tartronate O-hydroxycinnamoyltransferase
Rhea reaction RHEA:10952

Enzyme classification: EC 2.3.1.106, tartronate O-hydroxycinnamoyltransferase
Equation: hydroxymalonate + (E)-sinapoyl-CoA = (E)-sinapoyltartronate + CoA
Left side:
- hydroxymalonate [hydroxymalonate(2−)]: CHEBI:17649; formula C3H2O5, charge -2; SMILES O=C([O-])C(O)C(=O)[O-]
- (E)-sinapoyl-CoA [sinapoyl-CoA(4−)]: CHEBI:57393; formula C32H42N7O20P3S, charge -4; SMILES COc1cc(/C=C/C(=O)SCCNC(=O)CCNC(=O)[C@H](O)C(C)(C)COP(=O)([O-])OP(=O)([O-])OC[C@H]2O[C@@H](n3cnc4c(N)ncnc43)[C@H](O)[C@@H]2OP(=O)([O-])[O-])cc(OC)c1O
Right side:
- (E)-sinapoyltartronate [sinapoyltartronate(2−)]: CHEBI:57680; formula C14H12O9, charge -2; SMILES COc1cc(/C=C/C(=O)OC(C(=O)[O-])C(=O)[O-])cc(OC)c1O
- CoA [coenzyme A(4−)]: CHEBI:57287; formula C21H32N7O16P3S, charge -4; SMILES CC(C)(COP(=O)([O-])OP(=O)([O-])OC[C@H]1O[C@@H](n2cnc3c(N)ncnc32)[C@H](O)[C@@H]1OP(=O)([O-])[O-])[C@@H](O)C(=O)NCCC(=O)NCCS
Reaction SMILES (left to right): O=C([O-])C(O)C(=O)[O-].COC1=CC(/C=C/C(=O)SCCNC(=O)CCNC(=O)[C@H](O)C(C)(C)COP(=O)([O-])OP(=O)([O-])OC[C@H]2O[C@@H](N3C=NC4=C3N=CN=C4N)[C@H](O)[C@@H]2OP(=O)([O-])[O-])=CC(OC)=C1O>>COC1=CC(/C=C/C(=O)OC(C(=O)[O-])C(=O)[O-])=CC(OC)=C1O.CC(C)(COP(=O)([O-])OP(=O)([O-])OC[C@H]1O[C@@H](N2C=NC3=C2N=CN=C3N)[C@H](O)[C@@H]1OP(=O)([O-])[O-])[C@@H](O)C(=O)NCCC(=O)NCCS
Status: approved, chemically balanced.
Gene Ontology function: GO:0047161 tartronate O-hydroxycinnamoyltransferase activity
Cross-references: MetaCyc 2.3.1.106-RXN; KEGG R03965
Comment: Published in: Strack, D., Ruhoff, R. and Gräwe, W. Hydroxycinnamoyl-Coenzyme-A-tartronate hydroxycinnamoyltransferase in protein preparations from mung bean. Phytochemistry 25 (1986) 833–837.
